Organism: Clostridium leptum DSM 753
Source: RegPrecise 3
Regulator type: RNA regulatory element
Size: 4 genes in 1 operons
Method: comparative genomics reconstruction; positions are relative to the first gene's start codon

Regulated operons:
Operon asd-dapA-dapB-lysC2
  Element: CCTAAGATAGAGGTG... at -320 (score 104.9)
  asd (CLOLEP_03139): Aspartate-semialdehyde dehydrogenase (EC 1.2.1.11)
  dapA (CLOLEP_03140): Dihydrodipicolinate synthase (EC 4.2.1.52)
  dapB (CLOLEP_03141): Dihydrodipicolinate reductase (EC 1.3.1.26)
  lysC2 (CLOLEP_03142): Aspartokinase II ( EC:2.7.2.4 )

Regulon: Lysine regulon
Biological process: Lysine biosynthesis
Effector: Lysine
Regulator family: RF00168
Regulog: Lysine - Clostridiaceae
